Left side:
- (E)-sinapate [trans-sinapate]: CHEBI:30023; formula C11H11O5, charge -1; SMILES COc1cc(/C=C/C(=O)[O-])cc(OC)c1O
- ATP [ATP(4−)]: CHEBI:30616; formula C10H12N5O13P3, charge -4; SMILES Nc1ncnc2c1ncn2[C@@H]1O[C@H](COP(=O)([O-])OP(=O)([O-])OP(=O)([O-])[O-])[C@@H](O)[C@H]1O
- CoA [coenzyme A(4−)]: CHEBI:57287; formula C21H32N7O16P3S, charge -4; SMILES CC(C)(COP(=O)([O-])OP(=O)([O-])OC[C@H]1O[C@@H](n2cnc3c(N)ncnc32)[C@H](O)[C@@H]1OP(=O)([O-])[O-])[C@@H](O)C(=O)NCCC(=O)NCCS
Right side:
- (E)-sinapoyl-CoA [sinapoyl-CoA(4−)]: CHEBI:57393; formula C32H42N7O20P3S, charge -4; SMILES COc1cc(/C=C/C(=O)SCCNC(=O)CCNC(=O)[C@H](O)C(C)(C)COP(=O)([O-])OP(=O)([O-])OC[C@H]2O[C@@H](n3cnc4c(N)ncnc43)[C@H](O)[C@@H]2OP(=O)([O-])[O-])cc(OC)c1O
- AMP [adenosine 5'-monophosphate(2−)]: CHEBI:456215; formula C10H12N5O7P, charge -2; SMILES Nc1ncnc2c1ncn2[C@@H]1O[C@H](COP(=O)([O-])[O-])[C@@H](O)[C@H]1O
- diphosphate [diphosphate(3−)]: CHEBI:33019; formula HO7P2, charge -3; SMILES O=P([O-])([O-])OP(=O)([O-])O
Reaction SMILES (left to right): COC1=CC(/C=C/C(=O)[O-])=CC(OC)=C1O.NC1=NC=NC2=C1N=CN2[C@@H]1O[C@H](COP(=O)([O-])OP(=O)([O-])OP(=O)([O-])[O-])[C@@H](O)[C@H]1O.CC(C)(COP(=O)([O-])OP(=O)([O-])OC[C@H]1O[C@@H](N2C=NC3=C2N=CN=C3N)[C@H](O)[C@@H]1OP(=O)([O-])[O-])[C@@H](O)C(=O)NCCC(=O)NCCS>>COC1=CC(/C=C/C(=O)SCCNC(=O)CCNC(=O)[C@H](O)C(C)(C)COP(=O)([O-])OP(=O)([O-])OC[C@H]2O[C@@H](N3C=NC4=C3N=CN=C4N)[C@H](O)[C@@H]2OP(=O)([O-])[O-])=CC(OC)=C1O.NC1=NC=NC2=C1N=CN2[C@@H]1O[C@H](COP(=O)([O-])[O-])[C@@H](O)[C@H]1O.O=P([O-])([O-])OP(=O)([O-])O
Status: approved, chemically balanced.

Enzymes curated in Swiss-Prot (2 proteins, 2 organisms):
- Arabidopsis thaliana (Mouse-ear cress): 4CL4, 4-coumarate--CoA ligase 4 (Q9LU36; physiological direction left-to-right; experimental; PMID:14769935)
- Oryza sativa subsp. japonica (Rice): 4CL5, 4-coumarate--CoA ligase 5 (Q6ZAC1; physiological direction left-to-right; experimental; PMID:21807887)

Literature: PMID:21807887, PMID:14769935

These participants make up RHEA:72587: (E)-sinapate + ATP + CoA = (E)-sinapoyl-CoA + AMP + diphosphate
Cross-references: MetaCyc RXN-10919; KEGG R02221
Comment: Multi-step reaction: RHEA:72603 and RHEA:72607
Specific form of: a carboxylate + ATP + CoA = an acyl-CoA + AMP + diphosphate (RHEA:24336)
